Relations of Homo sapiens LILRB2 in Comparative Toxicogenomics Database, through Pathway Commons
This database curates links between chemicals and genes. Its gene-to-gene pairs are inferred by rule, often only because both genes are linked to the same chemical, so the cited papers may not show a direct effect.

LILRB2 is affected by 4-hydroxyphenyl retinamide [PMID 16570282]; CGP 52608 [PMID 28238834]; all-trans-retinoic acid [PMID 33167477]; benzo[a]pyrene [PMID 27901495]; cadmium atom [PMID 35301059]; methotrexate [PMID 17400583]; nickel atom [PMID 25583101]; ozone [PMID 23033980]; perfluorooctanoic acid [PMID 36326898]; sodium dichromate [PMID 17685462].
LILRB2 is in a complex with RORA.